Reaction: 2-methylpropanoyl-CoA + CO2 + Ferredoxin (reduced form 4:2) = Ferredoxin (oxidized form 4:2) + CoA + 3-methyl-2-oxobutanoate
Not balanced or not checked.
Compounds:
- 2-methylpropanoyl-CoA (MNXM1104531; chebi:57338), C25H38N7O17P3S, charge -4, SMILES CC(C)C(=O)SCCNC(=O)CCNC(=O)[C@H](O)C(C)(C)COP(=O)([O-])OP(=O)([O-])OC[C@H]1O[C@@H](N2C=NC3=C2N=CN=C3N)[C@H](O)[C@@H]1OP(=O)([O-])[O-]
- CO2 (MNXM13; chebi:16526), CO2, charge 0, SMILES O=C=O
- Ferredoxin (reduced form 4:2) (MNXM145542; biggM:fdxr_42)
- Ferredoxin (oxidized form 4:2) (MNXM145541; biggM:fdxo_42)
- CoA (MNXM727276; chebi:57287), C21H32N7O16P3S, charge -4, SMILES CC(C)(COP(=O)([O-])OP(=O)([O-])OC[C@H]1O[C@@H](N2C=NC3=C2N=CN=C3N)[C@H](O)[C@@H]1OP(=O)([O-])[O-])[C@@H](O)C(=O)NCCC(=O)NCCS
- 3-methyl-2-oxobutanoate (MNXM732866; chebi:11851), C5H7O3, charge -1, SMILES CC(C)C(=O)C(=O)[O-]

The same reaction in each source database:
- BiGG: CO2 CO2 + H+ + Isobutyryl-CoA + Ferredoxin (reduced form 4:2) = 3-Methyl-2-oxobutanoate + Coenzyme A + Ferredoxin (oxidized form 4:2)

Names: 3-methyl-2-oxobutanoate dehydrogenase (ferredoxin)

Source identifiers: BiGG VOR2b
MetaNetX MNXR105215
